# uncharacterized protein
KEGG ortholog K09139

[Functional classification]
KEGG Orthology (KO) > Not Included in Pathway or Brite > Poorly characterized > Function unknown

[Cross-references]
COG: COG2029
